The stress adaptive processes induced by mutant p53 trigger positive loops feeding its own accumulation in cancer cells
Mutant p53 as a guardian of the cancer cell. Fiamma Mantovani, et al. Cell Death Differ. 2019 Feb;26(2):199-212. PMC6329812, F2

The stress adaptive processes induced by mutant p53 trigger positive loops feeding its own accumulation in cancer cells. In tumor cells, the Heat-shock protein (Hsp) chaperone machinery (comprising Hsp90, Hsp70, and Hsp40/DNAJA1) promotes mutp53 stabilization by inhibiting the ubiquitin ligases MDM2 and CHIP; mutant p53 can further enhance this mechanism by different means. In breast cancer cells, mutp53 was shown to induce the mevalonate pathway in concert with SREBP [], thereby producing M5P that promotes interaction of mutp53 with Hsp40/DNAJA1 [], as well as GGPP that stimulates RhoA activation and cancer cell mechano-responsiveness. In multiple tumor-derived cell lines, mutp53 was shown to promote RhoA activation also by inducing its positive regulators GEF-H1 [] and RhoGDI []. Mechano-transduction activates the Hsp90 cofactor HDAC6, and this was shown to boost mutp53 stabilization in breast cancer cell lines and tumor xenografts []. Finally, in human and mouse breast cancer cell lines, mutp53 was shown to directly upregulate Hsp90/Hsp70 expression by stimulating HSF1 activity []. Besides the ubiquitin-proteasome pathway, mutp53 is degraded by autophagy-mediated proteolysis upon glucose deprivation []; in breast cancer models, mutp53 was shown to counteract the autophagic process []. Moreover, in various human cancer cell lines and in mutp53 knock-in mice, mutp53 was shown to increase intracellular glucose levels by stimulating RhoA-dependent membrane translocation of the Glut1 transporter []. M5P mevalonate-5-phosphate; GGPP geranylgeranyl-pyrophosphate

Candidate Homo sapiens genes, from OCR of the figure and alias matching: RHOA, HSF1, MDM2, HDAC6
